Possible Homo sapiens genes, matched automatically to the figure's text: E2F3, XRCC1

Caption: Schematic diagram illustrating the circAGAP1 regulatory pathway in ccRCC cells. circAGAP1 promotes tumor progression by sponging miR-15-5p in clear cell renal cell carcinoma
Paper: CircAGAP1 promotes tumor progression by sponging miR-15-5p in clear cell renal cell carcinoma. Qi Lv, et al. J Exp Clin Cancer Res. 2021;40:76. PMC7901094, Fig. 8
Pathway figure: Schematic diagram illustrating the circAGAP1 regulatory pathway in ccRCC cells
